Organism: Saccharomyces cerevisiae S288C
Source: YeastPathways SGD 22.5

Reaction steps:
1. oxaloacetate + L-glutamate <=> 2-oxoglutarate + L-aspartate (EC 2.6.1.1)
   enzyme: aspartate aminotransferase, gene not recorded
   enzyme: aspartate aminotransferase, encoded by AAT2 (YLR027C); cofactors: pyridoxal 5'-phosphate; Km L-glutamate 20000 µM, oxaloacetate 6 µM, 2-oxoglutarate 160 µM, L-aspartate 110 µM; evidence: experimental, PMID 6811576. Note: Aspartate aminotransferase catalyzes the reversible transfer of an amino group to α-ketoglutarate, forming glutamate and oxaloacetate. This enzyme requires pyridoxal 5'-phosphate as a cofactor, which is covalently bound to the ε amino group of a lysyl residue on the enzyme. The reaction occurrs in two stages. The amino group of aspartate is transferred to the enzyme, aminating it and producing the corresponding keto acid, oxaloacetate. The amino group is then transferred to the accepting keto acid α-ketoglutarate, regenerating the enzyme and forming the amino acid product glutamate. The reaction uses a ping pong bi bi mechanism..  L-glutamate, L-aspartate and L-cysteine sulfinate (3-sulfinoalanine) were good amino donor substrates using α-ketoglutarate as amino acceptor. α-Ketoglutarate and oxaloacetate were good amino acceptor substrates using L-aspartate, or L-glutamate as amino donor (data here are for L-aspartate as donor). Other compounds tested were less efficient, but reporducible donors or acceptors. L-Alanine and L-ornithine did not act as amino donors. Pyruvate did not act as an amino acceptor [PMID 6811576].
2. L-aspartate + ATP => L-aspartyl-4-phosphate + ADP (EC 2.7.2.4)
   enzyme: aspartate kinase, encoded by HOM3 (YER052C)
3. L-aspartyl-4-phosphate + NADPH + H+ <=> NADP+ + phosphate + L-aspartate-semialdehyde (EC 1.2.1.11)
   enzyme: aspartic beta semi-aldehyde dehydrogenase, encoded by HOM2 (YDR158W)
4. L-aspartate-semialdehyde + NAD(P)H + H+ => L-homoserine + NAD(P)+ (EC 1.1.1.3)
   enzyme: homoserine dehydrogenase, encoded by HOM6 (YJR139C)
5. L-homoserine + ATP => H+ + O-phospho-L-homoserine + ADP (EC 2.7.1.39)
   enzyme: homoserine kinase, encoded by THR1 (YHR025W)
6. O-phospho-L-homoserine + H2O => phosphate + L-threonine (EC 4.2.3.1)
   enzyme: threonine synthase, encoded by THR4 (YCR053W)

Genes (7): AAT2, HOM3, HOM2, HOM6, THR1, THR4, AAT1

This is the pathway superpathway of L-threonine biosynthesis

Identifier: THRESYN-PWY
Pathway class: L-threonine Biosynthesis
Part of: superpathway of threonine and methionine biosynthesis
Sub-pathways: L-aspartate biosynthesis; L-threonine biosynthesis; L-homoserine biosynthesis
Linked pathways: L-aspartate -> aspartate biosynthesis; L-threonine -> L-isoleucine biosynthesis I (from threonine)
References: PMID 8082795, 2176637
